Reaction: 1-dodecanoyl-sn-glycerol 3-phosphate + H2O = 1-dodecanoyl-sn-glycerol + phosphate
Mass and charge balanced.
Compounds:
- 1-dodecanoyl-sn-glycerol 3-phosphate (MNXM1103432; chebi:72682), C15H29O7P, charge -2, SMILES CCCCCCCCCCCC(=O)OC[C@@H](O)COP(=O)([O-])[O-]
- H2O (WATER; mnx:WATER), H2O, charge 0, SMILES [H]O[H]
- 1-dodecanoyl-sn-glycerol (MNXM1105688; chebi:75529), C15H30O4, charge 0, SMILES CCCCCCCCCCCC(=O)OC[C@@H](O)CO
- phosphate (MNXM9; chebi:43474), HO4P, charge -2, SMILES [H]OP(=O)([O-])[O-]

The same reaction in each source database:
- MetaCyc: 1-lauroyl-sn-glycerol 3-phosphate + H2O => 1-lauroyl-sn-glycerol + phosphate
- ModelSEED: H2O + 1-dodecanoyl-sn-glycerol 3-phosphate = Phosphate + 1-Dodecanoyl-sn-glycerol

Names: 2-lysophosphatidate phosphatase
EC numbers: 3.1.3.106 (2-lysophosphatidate phosphatase)
Source identifiers: MetaCyc RXN-19708, ModelSEED rxn48172
MetaNetX MNXR187846
